Organism: Escherichia coli K-12 MG1655
Source: ECMDB

Pathway: sulfur metabolism (butanesulfonate/acetaldehyde) (PW001011)